Ortholog: LacI family transcriptional regulator, trehalose operon repressor
KEGG ortholog K03485
Symbol: treR

Functional classification
* KEGG Orthology (KO) > Brite Hierarchies > Protein families: genetic information processing > Transcription factors
* Transcription factors > Prokaryotic type > Helix-turn-helix > LacI family

Genes in model organisms
* Escherichia coli K-12 MG1655: treR

Cross-references
* COG: COG1609

References
* Tao T et al. Magnesium transport in Salmonella typhimurium: mgtA encodes a P-type ATPase and is regulated by Mg2+ in a manner similar to that of the mgtB P-type ATPase. J Bacteriol 177:2654-62 (1995) PMID:7751273
